FAD biosynthesis in Thermococcus gammatolerans (strain DSM 15229 / JCM 11827 / EJ3)

Class: Cofactor biosynthesis

Sub-pathway: FAD from FMN
Step 1 of 1: FAD synthase, gene ribL (TGAM_1844), UniProt C5A1S7, EC 2.7.7.2
  FMN + ATP + H(+) = FAD + diphosphate [RHEA:17237]
  Cofactors: a divalent metal cation
  Function: Catalyzes the transfer of the AMP portion of ATP to flavin mononucleotide (FMN) to produce flavin adenine dinucleotide (FAD) coenzyme.
  Evidence for the pathway: by sequence model
